Abr (MGI:MGI:107771)
GO-CAM causal activity model. Organism: Mus musculus.

Annotated activities:
- Abr has GTPase activator activity; occurs in neutrophil [genetic interaction: PMID 19703997]
- Abr has GTPase activator activity; input Rac2 [direct assay: PMID 17116687]
- Abr has GTPase activator activity; input Rac3 [direct assay: PMID 17116687]
- Abr has GTPase activator activity [author statement supported by traceable reference: PMID 11684658]
- Abr acts causally upstream of or within positive regulation of phagocytosis [genetic interaction: PMID 17116687]
- Abr acts causally upstream of or within brain development [genetic interaction: PMID 11684658]
- Abr acts causally upstream of or within actin cytoskeleton organization (occurs in peritoneal macrophage) [genetic interaction: PMID 17116687]
- Abr acts causally upstream of or within negative regulation of neutrophil degranulation [genetic interaction: PMID 19703997]
- Abr acts causally upstream of or within response to lipopolysaccharide [mutant phenotype: PMID 19703997]
- Abr acts causally upstream of or within neuromuscular process controlling balance [genetic interaction: PMID 11921339]
- Abr acts causally upstream of or within actin cytoskeleton organization (occurs in macrophage; occurs in bone marrow) [genetic interaction: PMID 17116687]
- Abr acts causally upstream of or within negative regulation of cell migration [genetic interaction: PMID 17116687]
- Abr acts causally upstream of or within negative regulation of inflammatory response [mutant phenotype: PMID 19703997]
- Abr acts causally upstream of or within inner ear morphogenesis [genetic interaction: PMID 11921339]
Other statements:
- Abr (located in cytosol (part of bone marrow; part of macrophage)) [direct assay: PMID 17116687]
- Abr (located in plasma membrane (part of bone marrow; part of macrophage)) [direct assay: PMID 17116687]